Curated chemical-gene interactions, Comparative Toxicogenomics Database
Organism: organism not stated

The compound results in decreased activity of protein:
- PIK3CD (PMID 22801959)

Compound: idelalisib (MeSH C552946)
